2-pyridine-3-yl-methylene-indan-1,3-dione
Homo sapiens, Comparative Toxicogenomics Database, MeSH C584970

2-pyridine-3-yl-methylene-indan-1,3-dione results in decreased expression of protein:
- BMI1 (PMID 33157086)

2-pyridine-3-yl-methylene-indan-1,3-dione results in increased phosphorylation of protein:
- SNCA (PMID 33157086)
